Organism: Idiomarina loihiensis (strain ATCC BAA-735 / DSM 15497 / L2-TR)

Member: Thymidylate synthase, gene thyA (IL0507), UniProt Q5R064, EC 2.1.1.45
  dUMP + (6R)-5,10-methylene-5,6,7,8-tetrahydrofolate = 7,8-dihydrofolate + dTMP [RHEA:12104]
  Location: Cytoplasm
  Function: Catalyzes the reductive methylation of 2'-deoxyuridine-5'-monophosphate (dUMP) to 2'-deoxythymidine-5'-monophosphate (dTMP) while utilizing 5,10-methylenetetrahydrofolate (mTHF) as the methyl donor and reductant in the reaction, yielding dihydrofolate (DHF) as a by-product. This enzymatic reaction provides an intracellular de novo source of dTMP, an essential precursor for DNA biosynthesis.
  Evidence for the pathway: by sequence model

Pathway: dTTP biosynthesis (pyrimidine metabolism) in Idiomarina loihiensis (strain ATCC BAA-735 / DSM 15497 / L2-TR).
